Relations of Homo sapiens KRT15 in Comparative Toxicogenomics Database, through Pathway Commons
Gene-to-gene relations here were derived automatically, often by joining two papers through a shared chemical. They need not mean that one gene acts on the other.

KRT15 has its expression controlled by ESR2; TGFB1 [PMID 30165855].
KRT15 has its state changed by ABCB1 [PMID 23896426, 25728017]; ALAD [PMID 16341691, 19515364, 20510440, 23896426, 30025905, 30081045]; ALDH2 [PMID 23896426, 28212632]; BACH1 [PMID 23896426, 36096218]; GCLM [PMID 23896426, 25728017]; GSTT1 [PMID 23896426, 25728017]; HECTD4 [PMID 23896426, 28212632]; MT2A [PMID 22005883, 23896426]; MYL2 [PMID 23896426, 28212632]; SLC11A2 [PMID 23896426, 25483413]; SLC4A7 [PMID 17687451, 23896426]; STIM1 [PMID 23896426, 24953315]; TRPC1 [PMID 23896426, 24953315]; VDR [PMID 19515364, 20692022, 23433214, 23896426].
KRT15 is affected by 17beta-estradiol [PMID 14699072, 20404318, 25321415, 30165855]; 2,2',5,5'-tetrachlorobiphenyl [PMID 36804509]; 2,3,7,8-tetrachlorodibenzodioxine [PMID 17961207, 23152189, 30398377, 33387578]; 4-(N-nitrosomethylamino)-1-(3-pyridyl)butan-1-one [PMID 20146248]; 9-cis-retinoic acid [PMID 15982314]; Arsenic [PMID 32525701]; BKM120 [PMID 36139627]; Copper [PMID 16246896]; Lactic Acid [PMID 30851411]; N(alpha)-methyl-L-tryptophan [PMID 31054353]; Nicotine [PMID 23825647]; Resveratrol [PMID 25888808]; S-(1,2-dichlorovinyl)-L-cysteine [PMID 35811015]; adefovir pivoxil [PMID 25596134]; aflatoxin B1 [PMID 20106945, 21632981, 21641981, 22100608]; all-trans-4-oxoretinoic acid [PMID 15982314]; all-trans-retinoic acid [PMID 15982314, 23830798]; aristolochic acid A [PMID 33212167]; arsenite(3-) [PMID 22011395]; benzo[a]pyrene [PMID 20106945, 20146248, 21569818, 21632981, 21871943, 27901495 and 1 more]; bexarotene [PMID 17178900]; bis(2-chloroethyl) sulfide [PMID 25102026]; bisphenol A [PMID 25181051, 29458080, 30951980, 32145629, 32156529, 36232920]; butanal [PMID 26079696]; cadmium dichloride [PMID 25596134].
KRT15 is affected by calcitriol [PMID 26485663]; chloroacetaldehyde [PMID 25596134]; cidofovir anhydrous [PMID 25596134]; cisplatin [PMID 27392435]; copper(II) sulfate [PMID 19549813]; cyclosporin A [PMID 25562108, 25596134]; dimethyl sulfoxide [PMID 22105179]; dimethylarsinous acid [PMID 23487506, 23876855]; dioxygen [PMID 25596134]; ethylparaben [PMID 37690743]; hydrogen peroxide [PMID 20044591]; ifosfamide [PMID 25596134]; isotretinoin [PMID 15982314]; lead(0); lipopolysaccharide [PMID 35811015]; nickel atom [PMID 24768652, 25583101]; ochratoxin A [PMID 22124623]; paracetamol [PMID 22230336]; pentanal [PMID 26079696]; quercetin [PMID 21632981]; silicon dioxide [PMID 25895662]; simvastatin [PMID 17428261]; sodium arsenite [PMID 12016162, 17350061, 19524636, 29361514]; sotorasib [PMID 36139627]; temozolomide [PMID 31758290].
KRT15 is affected by trametinib [PMID 36139627]; valproic acid [PMID 29154799]; zoledronic acid [PMID 25596134].